# Ornithine carbamoyltransferase (gene ARGF, UniProt Q81M99, HMDBP12464); also called OTCase

Organism: Bacillus anthracis
EC: 2.1.3.3
Specific function: Reversibly catalyzes the transfer of the carbamoyl group from carbamoyl phosphate (CP) to the N(epsilon) atom of ornithine (ORN) to produce L-citrulline.
Domains: OTCace (PF00185), OTCace_N (PF02729)

## Pathways
Arginine biosynthesis (map00220); Biosynthesis of amino acids (map01230); Biosynthesis of secondary metabolites (map01110); L-arginine biosynthesis

## Associated metabolites
Carbamoyl

## Gene Ontology
Biological process: arginine biosynthetic process
Cellular component: cytoplasm
Molecular function: amino acid binding; ornithine carbamoyltransferase activity

## References
PMID 12721629, PMID 18952800